# Nonorganic Sleep Wake Cycle Disorders
Organism: Homo sapiens
Source: DisGeNet, disease

Members (5):
1. AANAT, BHLHE40, CRY1, NFIL3, RORC